CDC31 (SGD:S000005783)
GO-CAM causal activity model. Organism: Saccharomyces cerevisiae S288C.

Annotated activities:
- CDC31 has no recorded molecular function [GO_REF:0000015]
- CDC31 acts in spindle pole body duplication [PMID 9153752]
- CDC31 acts in proteasome-mediated ubiquitin-dependent protein catabolic process [PMID 18160718]
Other statements:
- CDC31 (located in half bridge of spindle pole body) [PMID 8408222]
- CDC31 (part of transcription export complex 2) [PMID 15311284]